Reaction: ATP + 3-Phospho-D-glycerate <-> ADP + 3-Phospho-D-glyceroyl phosphate (SABIO-RK) (part 2 of 3)

Nitrosovibrio sp.: phosphoglycerate kinase (EC 2.7.2.3), cbbK (Q4JDH0). Source: Identification of genus Nitrosovibrio, ammonia-oxidizing bacteria, by comparison of N-terminal amino acid sequences of phosphoglycerate kinase (PMID 16233723).
  - 3-Phospho-D-glycerate + ATP => ADP + 3-Phospho-D-glyceroyl phosphate; recombinant; Km(ATP) 0.00196 M, Km(3-Phospho-D-glycerate) 0.00052 M
Nitrosovibrio sp.: phosphoglycerate kinase (EC 2.7.2.3), cbbK (Q4JDH1). Source: Identification of genus Nitrosovibrio, ammonia-oxidizing bacteria, by comparison of N-terminal amino acid sequences of phosphoglycerate kinase (PMID 16233723).
  - ATP + 3-Phospho-D-glycerate => 3-Phospho-D-glyceroyl phosphate + ADP; recombinant; Km(ATP) 0.00066 M, Km(3-Phospho-D-glycerate) 0.00141 M
Oncorhynchus mykiss: phosphoglycerate kinase (EC 2.7.2.3). Source: Purification of 3-phosphoglycerate kinase from diverse sources by affinity elution chromatography (PMID 367367).
  - ATP + 3-Phospho-D-glycerate => ADP + 3-Phospho-D-glyceroyl phosphate; tissue muscle; pH 7.2, 22 °C; concentration(ATP) 0 to 0.004 M, concentration(3-Phospho-D-glycerate) 0.01 M, Km(ATP) 0.0003 M
Oryctolagus cuniculus: phosphoglycerate kinase (EC 2.7.2.3).
  - ATP + 3-Phospho-D-glycerate => 3-Phospho-D-glyceroyl phosphate + ADP; pH 7.5; Km(ATP) 0.00042 M, Vmax 0.01167 mol s^-1 g^-1, Km(3-Phospho-D-glycerate) 0.00137 ± 0.00042 M
  - ADP + 3-Phospho-D-glyceroyl phosphate => ATP + 3-Phospho-D-glycerate; pH 7.5; Km(ADP) 0.00015 M, Vmax 0.03167 mol s^-1 g^-1
Oryctolagus cuniculus: phosphoglycerate kinase (EC 2.7.2.3). Source: Purification of 3-phosphoglycerate kinase from diverse sources by affinity elution chromatography (PMID 367367).
  - 3-Phospho-D-glycerate + ATP => 3-Phospho-D-glyceroyl phosphate + ADP; tissue muscle; pH 7.2, 22 °C; concentration(3-Phospho-D-glycerate) 0.01 M, concentration(ATP) 0 to 0.004 M, Km(ATP) 0.00036 M
Ovis aries: phosphoglycerate kinase (EC 2.7.2.3). Source: Purification of 3-phosphoglycerate kinase from diverse sources by affinity elution chromatography (PMID 367367).
  - ATP + 3-Phospho-D-glycerate => ADP + 3-Phospho-D-glyceroyl phosphate; tissue muscle; pH 7.2, 22 °C; concentration(3-Phospho-D-glycerate) 0.01 M, concentration(ATP) 0 to 0.004 M, Km(ATP) 0.00028 M
Ovis aries: phosphoglycerate kinase (EC 2.7.2.3). Source: Phosphoglycerate kinase B from ram testis. Purification, characterisation and comparison with the muscle isoenzyme (PMID 639826).
  - ATP + 3-Phospho-D-glycerate => 3-Phospho-D-glyceroyl phosphate + ADP; tissue testis; Kd(ATP) 0.00013 to 0.00018 ± 3e-05 M, Vmax 0.01167 katal g^-1, Kd(3-Phospho-D-glycerate) 0.00015 to 0.00016 ± 3e-05 M, concentration(3-Phospho-D-glycerate) 0 to 0.01 M, concentration(ATP) 0 to 0.004 M
  - ADP + 3-Phospho-D-glyceroyl phosphate => ATP + 3-Phospho-D-glycerate; tissue testis; pH 7.5, 25 °C; Km(ADP) 9e-05 ± 3e-05 M, concentration(3-Phospho-D-glyceroyl phosphate) 1.5e-05 M
  - 3-Phospho-D-glyceroyl phosphate + ADP => 3-Phospho-D-glycerate + ATP; tissue testis; pH 7.5, 25 °C; concentration(3-Phospho-D-glyceroyl phosphate) 5e-05 M, Km(ADP) 0.00016 ± 3e-05 M
  - ADP + 3-Phospho-D-glyceroyl phosphate => ATP + 3-Phospho-D-glycerate; tissue testis; pH 7.5, 25 °C; Km(ADP) 9.5e-05 ± 3e-05 M, concentration(3-Phospho-D-glyceroyl phosphate) 1.5e-05 M
  - ADP + 3-Phospho-D-glyceroyl phosphate => ATP + 3-Phospho-D-glycerate; tissue testis; pH 7.5, 25 °C; concentration(3-Phospho-D-glyceroyl phosphate) 5e-05 M, Km(ADP) 0.00016 ± 3e-05 M
  - ATP + 3-Phospho-D-glycerate => ADP + 3-Phospho-D-glyceroyl phosphate; tissue testis; Kd(ATP) 0.00017 to 0.00018 ± 3e-05 M, Kd(3-Phospho-D-glycerate) 0.00016 to 0.00017 ± 3e-05 M, concentration(3-Phospho-D-glycerate) 0 to 0.01 M, Vmax 0.012 katal g^-1, concentration(ATP) 0 to 0.004 M
Plasmodium falciparum: phosphoglycerate kinase (EC 2.7.2.3). Source: Construction and validation of a detailed kinetic model of glycolysis in Plasmodium falciparum (PMID 25693925).
  - ADP + 3-Phospho-D-glyceroyl phosphate => 3-Phospho-D-glycerate + ATP; Vmax 0.005892 M s^-1, Kd(ATP) 0.00077 M, Kd(3-Phospho-D-glycerate) 0.000267 M, Kd(1,3-Bisphospho-D-glycerate) 1.34e-05 M, Keq 3200, Kd(ADP) 0.00015 M
Pseudocheirus peregrinus: phosphoglycerate kinase (EC 2.7.2.3). Source: Purification of 3-phosphoglycerate kinase from diverse sources by affinity elution chromatography (PMID 367367).
  - 3-Phospho-D-glycerate + ATP => ADP + 3-Phospho-D-glyceroyl phosphate; tissue muscle; pH 7.2, 22 °C; concentration(ATP) 0 to 0.004 M, Km(ATP) 0.00033 M, concentration(3-Phospho-D-glycerate) 0.01 M
Pyrococcus woesei: phosphoglycerate kinase (EC 2.7.2.3).
  - ATP + 3-Phospho-D-glycerate => ADP + 3-Phospho-D-glyceroyl phosphate; recombinant; pH 7.5, 70 °C; concentration(Mg2+) 0.01 M, Km(3-Phospho-D-glycerate) 0.0014 M, concentration(3-Phospho-D-glycerate) 0 to 0.0135 M, Km(ATP) 0.0048 M, concentration(ATP) 0 to 0.0105 M, Vmax 0.00125 katal g^-1
Pyrococcus woesei: phosphoglycerate kinase (EC 2.7.2.3), pgk (P61884). Source: Dimeric 3-phosphoglycerate kinases from hyperthermophilic Archaea. Cloning, sequencing and expression of the 3-phosphoglycerate kinase gene of Pyrococcus woesei in Escherichia coli and characterization of the protein (PMID 7588750).
  - ATP + 3-Phospho-D-glycerate => 3-Phospho-D-glyceroyl phosphate + ADP; cofactor Mg2+; pH 7.5, 70 °C; Km(3-Phospho-D-glycerate) 0.00111 M, Km(ATP) 0.00405 M, concentration(3-Phospho-D-glycerate) 0 to 0.0135 M, kcat 113.4 s^-1, concentration(ATP) 0 to 0.0105 M, concentration(Mg2+) 0.01 M
  - 3-Phospho-D-glycerate + ATP => ADP + 3-Phospho-D-glyceroyl phosphate; cofactor Mg2+; pH 7.5, 80 °C; concentration(Mg2+) 0.01 M, kcat 238.5 s^-1, concentration(ATP) 0.0105 M, concentration(3-Phospho-D-glycerate) 0.0135 M
  - 3-Phospho-D-glycerate + ATP => 3-Phospho-D-glyceroyl phosphate + ADP; cofactor Mg2+; pH 7.5, 90 °C; concentration(Mg2+) 0.01 M, concentration(3-Phospho-D-glycerate) 0.0135 M, kcat 505.8 s^-1, concentration(ATP) 0.0105 M
  - ATP + 3-Phospho-D-glycerate => ADP + 3-Phospho-D-glyceroyl phosphate; cofactor Mg2+; pH 7.5, 98 °C; kcat 916 s^-1, concentration(ATP) 0.0105 M, concentration(Mg2+) 0.01 M, concentration(3-Phospho-D-glycerate) 0.0135 M
Rattus norvegicus: phosphoglycerate kinase (EC 2.7.2.3). Source: Permeabilization of animal cells for kinetic studies of intracellular enzymes: In situ behavior of the glycolytic enzymes of erythrocytes (PMID 6450416).
  - 3-Phospho-D-glycerate + ATP => 3-Phospho-D-glyceroyl phosphate + ADP; tissue erythrocyte; pH 7.4, 37 °C; Km(3-Phospho-D-glycerate) 0.0007 M, concentration(ATP) 0.001 M, Vmax 2.667e-07 katal g^-1, concentration(3-Phospho-D-glycerate) 0.005 M
  - ATP + 3-Phospho-D-glycerate => ADP + 3-Phospho-D-glyceroyl phosphate; tissue erythrocyte; pH 7.4, 37 °C; Km(3-Phospho-D-glycerate) 0.0007 M, Vmax 1.173e-07 katal g^-1, concentration(3-Phospho-D-glycerate) 0.005 M, concentration(ATP) 0.001 M
Rattus norvegicus: phosphoglycerate kinase (EC 2.7.2.3), Pgk1 (P16617). Source: Purification of 3-phosphoglycerate kinase from diverse sources by affinity elution chromatography (PMID 367367).
  - ATP + 3-Phospho-D-glycerate => 3-Phospho-D-glyceroyl phosphate + ADP; tissue muscle; pH 7.2, 22 °C; concentration(3-Phospho-D-glycerate) 0.01 M, Km(ATP) 0.00025 M, concentration(ATP) 0 to 0.004 M
Rattus norvegicus: phosphoglycerate kinase (EC 2.7.2.3), Pgk1 (P16617). Source: Kinetic studies of the reaction mechanism of rat liver phosphoglycerate kinase in the direction of ADP utilization (PMID 6405813).
  - ADP + 3-Phospho-D-glyceroyl phosphate => 3-Phospho-D-glycerate + ATP; tissue liver; rate law Michaelis-Menten; pH 7.6, 25 °C; concentration(3-Phospho-D-glyceroyl phosphate) 2e-06 to 5e-05 M, Vmax 5.5e-08 katal l^-1, Km(3-Phospho-D-glyceroyl phosphate) 6e-06 M, concentration(ADP) 1e-05 to 0.0001 M
  - 3-Phospho-D-glyceroyl phosphate + ADP => 3-Phospho-D-glycerate + ATP; tissue liver; rate law Michaelis-Menten; pH 7.6, 25 °C; concentration(3-Phospho-D-glyceroyl phosphate) 1e-06 to 4e-05 M, Km(ADP) 0.00011 M, concentration(ADP) 1e-05 to 0.0002 M, Vmax 5.5e-08 katal l^-1
  - ADP + 3-Phospho-D-glyceroyl phosphate => ATP + 3-Phospho-D-glycerate; tissue liver; inhibited by Adenosine; rate law Competitive inhibition; pH 7.6, 25 °C; concentration(ADP) 0.00015 to 0.001 M, concentration(Adenosine) 0.001 to 0.01 M, Vmax 5.5e-08 katal l^-1, concentration(3-Phospho-D-glyceroyl phosphate) 0.00015 M, Ki(Adenosine) 0.0025 M
  - ADP + 3-Phospho-D-glyceroyl phosphate => ATP + 3-Phospho-D-glycerate; tissue liver; inhibited by Adenosine; rate law Uncompetitive inhibition; pH 7.6, 25 °C; concentration(3-Phospho-D-glyceroyl phosphate) 1e-05 to 0.0001 M, concentration(Adenosine) 0 to 0.03 M, concentration(ADP) 0.0015 M, Vmax 5.5e-08 katal l^-1, Ki(Adenosine) 0.0088 M
  - 3-Phospho-D-glyceroyl phosphate + ADP => ATP + 3-Phospho-D-glycerate; tissue liver; Kd(1,3-Bisphospho-D-glycerate) 6e-07 M, unknown 0.1, unknown 10, unknown 10, Kd(3-Phospho-D-glycerate) 0.0018 M, unknown 0.04, Kd(ADP) 1.1e-05 M, Vmax 0.113 mol s^-1 g^-1
  - ADP + 3-Phospho-D-glyceroyl phosphate => ATP + 3-Phospho-D-glycerate; tissue liver; unknown 10, Kd(3-Phospho-D-glycerate) 0.0018 M, Vmax 0.113 mol s^-1 g^-1, unknown 0.1, Kd(1,3-Bisphospho-D-glycerate) 6e-07 M, unknown 0.04, unknown 10, Kd(ADP) 1.1e-05 M
Rattus norvegicus: phosphoglycerate kinase (EC 2.7.2.3), Pgk1 (P16617). Source: The fast-reacting sulfhydryl group of rat muscle phosphoglycerate kinase is necessary for activity and maintenance of tertiary structure (PMID 7159552).
  - 3-Phospho-D-glyceroyl phosphate + ADP => 3-Phospho-D-glycerate + ATP; tissue muscle; pH 6.9, 30 °C; Km(ADP) 0.00095 M, concentration(ADP) 0 to 0.004 M, kcat 33.13 s^-1, Vmax 58.33 M s^-1, concentration(unknown compound) 0.072 mg/ml
  - 3-Phospho-D-glyceroyl phosphate + ADP => ATP + 3-Phospho-D-glycerate; tissue muscle; pH 6.9, 30 °C; kcat 32.87 s^-1, concentration(ADP) 0 to 0.004 M, Vmax 14 M s^-1, Km(ADP) 0.001 M, concentration(unknown compound) 0.072 mg/ml
  - ADP + 3-Phospho-D-glyceroyl phosphate => 3-Phospho-D-glycerate + ATP; tissue muscle; pH 6.9, 30 °C; kcat 25.68 s^-1, Vmax 11 M s^-1, Km(3-Phospho-D-glyceroyl phosphate) 3.6e-05 M, concentration(unknown compound) 0.072 mg/ml
  - ADP + 3-Phospho-D-glyceroyl phosphate => ATP + 3-Phospho-D-glycerate; tissue muscle; pH 6.9, 30 °C; Vmax 43.67 M s^-1, concentration(unknown compound) 0.072 mg/ml, kcat 25.42 s^-1, Km(3-Phospho-D-glyceroyl phosphate) 4.2e-05 M
  - 3-Phospho-D-glycerate + ATP => ADP + 3-Phospho-D-glyceroyl phosphate; tissue muscle; pH 7.3, 30 °C; Vmax 15.17 M s^-1, Km(ATP) 0.00083 M, concentration(3-Phospho-D-glycerate) 0.01 M, kcat 8.65 s^-1, concentration(unknown compound) 0.072 mg/ml, concentration(ATP) 0 to 0.005 M
  - ATP + 3-Phospho-D-glycerate => ADP + 3-Phospho-D-glyceroyl phosphate; tissue muscle; pH 7.3, 30 °C; kcat 9.133 s^-1, concentration(unknown compound) 0.072 mg/ml, concentration(3-Phospho-D-glycerate) 0.01 M, Vmax 3.667 M s^-1, Km(ATP) 0.00091 M, concentration(ATP) 0 to 0.005 M
  - 3-Phospho-D-glycerate + ATP => ADP + 3-Phospho-D-glyceroyl phosphate; tissue muscle; pH 7.3, 30 °C; concentration(ATP) 0.005 M, concentration(3-Phospho-D-glycerate) 0 to 0.01 M, kcat 3.983 s^-1, concentration(unknown compound) 0.072 mg/ml, Vmax 7 M s^-1, Km(3-Phospho-D-glycerate) 0.00222 M
  - ATP + 3-Phospho-D-glycerate => 3-Phospho-D-glyceroyl phosphate + ADP; tissue muscle; pH 7.3, 30 °C; concentration(ATP) 0.005 M, Km(3-Phospho-D-glycerate) 0.00272 M, concentration(unknown compound) 0.072 mg/ml, Vmax 1.667 M s^-1, concentration(3-Phospho-D-glycerate) 0 to 0.01 M, kcat 3.933 s^-1
  - ADP + 3-Phospho-D-glyceroyl phosphate => 3-Phospho-D-glycerate + ATP; tissue muscle; inhibited by Iodoacetic acid; rate law Pseudo first order; pH 6.9, 30 °C; concentration(Iodoacetic acid) 0.02775 M, concentration(ADP) 0 to 0.01 M, concentration(unknown compound) 0.05 mg/ml, Km(ADP) 0.00275 M, Kd(ADP) 0.00267 M
Saccharomyces cerevisiae: phosphoglycerate kinase (EC 2.7.2.3).
  - 3-Phospho-D-glycerate + ATP => 3-Phospho-D-glyceroyl phosphate + ADP; rate law Competitive inhibition; pH 7.5, 22 °C; Kd(Suramin) 3.8e-05 ± 1e-05 M, Ki(Suramin) 0.00013 ± 1e-05 M, concentration(ATP) 0 to 0.004 M, concentration(3-Phospho-D-glycerate) 0.01 M
  - 3-Phospho-D-glycerate + ATP => ADP + 3-Phospho-D-glyceroyl phosphate; rate law Competitive inhibition; pH 7.5, 22 °C; Kd(2-(p-Sulphophenylazo)-1,8-dihydroxy-3,6,-naphthalene disulphonic acid) 3.6e-05 ± 5e-06 M, concentration(ATP) 0 to 0.004 M, Ki(2-(p-Sulphophenylazo)-1,8-dihydroxy-3,6,-naphthalene disulphonic acid) 0.000104 ± 1e-05 M, concentration(3-Phospho-D-glycerate) 0.01 M
  - ATP + 3-Phospho-D-glycerate => ADP + 3-Phospho-D-glyceroyl phosphate; rate law Competitive inhibition; pH 7.5, 22 °C; concentration(ATP) 0.004 M, Ki(Naphthalene-1,3,6-trisulphonic acid) 0.0055 ± 0.0006 M, concentration(3-Phospho-D-glycerate) 0 to 0.01 M, Kd(Naphthalene-1,3,6-trisulphonic acid) 0.00012 ± 4e-05 M
  - 3-Phospho-D-glycerate + ATP => ADP + 3-Phospho-D-glyceroyl phosphate; rate law Michaelis-Menten; pH 8.5, 22 °C; kcat 150 s^-1, concentration(ATP) 0.006 M, Km(3-Phospho-D-glycerate) 0.00115 M, concentration(unknown compound) 0.00016 to 0.02 mg/ml, concentration(3-Phospho-D-glycerate) 8e-05 to 0.002 M, kcat/Km(3-Phospho-D-glycerate) 1.3e+05 M^-1 s^-1
  - 3-Phospho-D-glycerate + ATP => 3-Phospho-D-glyceroyl phosphate + ADP; rate law Michaelis-Menten; recombinant; pH 7.5, 25 °C; Km(ATP) 0.00033 M, kcat 343.5 s^-1
  - ATP + 3-Phospho-D-glycerate => 3-Phospho-D-glyceroyl phosphate + ADP; rate law Competitive inhibition; Ki(8-Anilino-1-naphthalene sulfonic acid) 0.0015 ± 0.0003 M, concentration(ATP) 0.0001 to 0.0034 M, concentration(8-Anilino-1-naphthalene sulfonic acid) 0 to 0.0013 M, concentration(3-Phospho-D-glycerate) 6.3e-05 to 0.0042 M
  - 3-Phospho-D-glycerate + ATP => ADP + 3-Phospho-D-glyceroyl phosphate; rate law Competitive inhibition; pH 5.5, 22 °C; concentration(unknown compound) 0.005 mg/ml, Ki(CrATP) 6.77e-05 ± 1.9e-05 M, concentration(CrATP) 2e-05 M, concentration(ATP) 1e-05 to 0.0001 M, concentration(3-Phospho-D-glycerate) 0.0062 M
  - 3-Phospho-D-glycerate + ATP => ADP + 3-Phospho-D-glyceroyl phosphate; rate law Competitive inhibition; pH 5.5, 22 °C; Ki(CrATP) 0.000287 ± 5.9e-05 M, concentration(unknown compound) 0.005 mg/ml, concentration(ATP) 1e-05 to 0.0001 M, concentration(3-Phospho-D-glycerate) 0.0062 M, concentration(CrATP) 2e-05 M
  - ATP + 3-Phospho-D-glycerate => ADP + 3-Phospho-D-glyceroyl phosphate; rate law Competitive inhibition; pH 5.5, 22 °C; concentration(3-Phospho-D-glycerate) 0.0062 M, concentration(CrATP) 2e-05 M, concentration(unknown compound) 0.005 mg/ml, concentration(ATP) 1e-05 to 0.0001 M, Ki(CrATP) 0.000584 ± 0.000149 M
  - 3-Phospho-D-glycerate + ATP => 3-Phospho-D-glyceroyl phosphate + ADP; rate law Competitive inhibition; pH 5.5, 22 °C; concentration(3-Phospho-D-glycerate) 0.0062 M, concentration(ATP) 1e-05 to 0.0001 M, Ki(CrATP) 0.000224 ± 6.1e-05 M, concentration(unknown compound) 0.005 mg/ml, concentration(CrATP) 2e-05 M
  - ATP + 3-Phospho-D-glycerate => 3-Phospho-D-glyceroyl phosphate + ADP; rate law Competitive inhibition; pH 5.5, 22 °C; concentration(3-Phospho-D-glycerate) 0.0062 M, Ki(NH3CrATP) 0.000786 ± 3.9e-05 M, concentration(ATP) 1e-05 to 0.0001 M, concentration(unknown compound) 0.005 mg/ml, concentration(NH3CrATP) 2e-05 M
  - ATP + 3-Phospho-D-glycerate => 3-Phospho-D-glyceroyl phosphate + ADP; rate law Competitive inhibition; pH 5.5, 22 °C; concentration(ATP) 1e-05 to 0.0001 M, concentration(3-Phospho-D-glycerate) 0.0062 M, concentration(NH3CrATP) 2e-05 M, Ki(NH3CrATP) 8.2e-05 ± 1.72e-05 M, concentration(unknown compound) 0.005 mg/ml
  - ATP + 3-Phospho-D-glycerate => ADP + 3-Phospho-D-glyceroyl phosphate; rate law Competitive inhibition; pH 5.5, 22 °C; concentration(3-Phospho-D-glycerate) 0.0062 M, Ki(NH3CrATP) 7.04e-05 ± 4.1e-06 M, concentration(NH3CrATP) 2e-05 M, concentration(unknown compound) 0.005 mg/ml, concentration(ATP) 1e-05 to 0.0001 M
  - ATP + 3-Phospho-D-glycerate => 3-Phospho-D-glyceroyl phosphate + ADP; rate law Competitive inhibition; pH 5.5, 22 °C; concentration(NH3CrATP) 2e-05 M, concentration(unknown compound) 0.005 mg/ml, concentration(ATP) 1e-05 to 0.0001 M, concentration(3-Phospho-D-glycerate) 0.0062 M, Ki(NH3CrATP) 0.000232 ± 3.7e-05 M
  - 3-Phospho-D-glycerate + ATP => 3-Phospho-D-glyceroyl phosphate + ADP; rate law Competitive inhibition; pH 5.5, 22 °C; concentration(unknown compound) 0.005 mg/ml, Ki(NH3CrATP) 0.000452 ± 6.4e-05 M, concentration(3-Phospho-D-glycerate) 0.0062 M, concentration(NH3CrATP) 2e-05 M, concentration(ATP) 1e-05 to 0.0001 M
  - ATP + 3-Phospho-D-glycerate => 3-Phospho-D-glyceroyl phosphate + ADP; rate law Competitive inhibition; pH 5.5, 22 °C; concentration(unknown compound) 0.005 mg/ml, concentration(ATP) 1e-05 to 0.0001 M, concentration(NH3CrATP) 2e-05 M, Ki(NH3CrATP) 0.000105 ± 3e-05 M, concentration(3-Phospho-D-glycerate) 0.0062 M
  - 3-Phospho-D-glycerate + ATP => 3-Phospho-D-glyceroyl phosphate + ADP; rate law Competitive inhibition; pH 5.5, 22 °C; Ki(NH3CrATP) 0.00123 ± 0.00061 M, concentration(ATP) 1e-05 to 0.0001 M, concentration(unknown compound) 0.005 mg/ml, concentration(NH3CrATP) 2e-05 M, concentration(3-Phospho-D-glycerate) 0.0062 M
  - ATP + 3-Phospho-D-glycerate => ADP + 3-Phospho-D-glyceroyl phosphate; rate law Competitive inhibition; pH 5.5, 22 °C; concentration(ATP) 1e-05 to 0.0001 M, concentration(unknown compound) 0.005 mg/ml, concentration(NH3CrATP) 2e-05 M, Ki(NH3CrATP) 0.00134 ± 0.00012 M, concentration(3-Phospho-D-glycerate) 0.0062 M
  - 3-Phospho-D-glycerate + ATP => ADP + 3-Phospho-D-glyceroyl phosphate; rate law Competitive inhibition; pH 5.5, 22 °C; Ki(NH3CrATP) 0.00146 ± 0.0007 M, concentration(ATP) 1e-05 to 0.0001 M, concentration(3-Phospho-D-glycerate) 0.0062 M, concentration(unknown compound) 0.005 mg/ml, concentration(NH3CrATP) 2e-05 M
  - ATP + 3-Phospho-D-glycerate => 3-Phospho-D-glyceroyl phosphate + ADP; rate law Competitive inhibition; pH 5.5, 22 °C; concentration(unknown compound) 0.005 mg/ml, Ki(NH3CrATP) 0.0012 ± 0.00085 M, concentration(ATP) 1e-05 to 0.0001 M, concentration(3-Phospho-D-glycerate) 0.0062 M, concentration(NH3CrATP) 2e-05 M
  - 3-Phospho-D-glycerate + ATP => 3-Phospho-D-glyceroyl phosphate + ADP; rate law Competitive inhibition; pH 5.5, 22 °C; concentration(unknown compound) 0.005 mg/ml, Ki(NH3CrATP) 0.000504 ± 9e-05 M, concentration(ATP) 1e-05 to 0.0001 M, concentration(3-Phospho-D-glycerate) 0.0062 M, concentration(NH3CrATP) 2e-05 M
  - ATP + 3-Phospho-D-glycerate => ADP + 3-Phospho-D-glyceroyl phosphate; rate law Competitive inhibition; pH 5.5, 22 °C; concentration(3-Phospho-D-glycerate) 0.0062 M, concentration(NH3CrATP) 2e-05 M, concentration(ATP) 1e-05 to 0.0001 M, Ki(NH3CrATP) 0.000494 ± 0.00013 M, concentration(unknown compound) 0.005 mg/ml
  - 3-Phospho-D-glycerate + ATP => ADP + 3-Phospho-D-glyceroyl phosphate; pH 7.5, 4 °C; Km(ATP) 0.000109 ± 1.1e-05 M, concentration(3-Phospho-D-glycerate) 0.005 M, kcat/Km(ATP) 6.6e+05 ± 7e+04 M^-1 s^-1, kcat 72 ± 2 s^-1
  - 3-Phospho-D-glycerate + ATP => 3-Phospho-D-glyceroyl phosphate + ADP; pH 7.5, 4 °C; kcat/Km(ATP) 1.5e+05 ± 3e+04 M^-1 s^-1, concentration(3-Phospho-D-glycerate) 0.00025 M, kcat 16 ± 1 s^-1, Km(ATP) 0.000109 ± 1.8e-05 M
  - 3-Phospho-D-glycerate + ATP => ADP + 3-Phospho-D-glyceroyl phosphate; pH 7.5, 4 °C; kcat/Km(3-Phospho-D-glycerate) 2.2e+05 ± 3e+04 M^-1 s^-1, kcat 17 ± 1 s^-1, concentration(ATP) 0.00025 M, Km(3-Phospho-D-glycerate) 7.9e-05 ± 1e-05 M
  - ATP + 3-Phospho-D-glycerate => 3-Phospho-D-glyceroyl phosphate + ADP; pH 7.5, 4 °C; concentration(3-Phospho-D-glycerate) 0.005 M, kcat 7.6 ± 0.2 s^-1, kcat/Km(ATP) 1.2e+05 ± 1e+04 M^-1 s^-1, Km(ATP) 6.2e-05 ± 6e-06 M
  - ATP + 3-Phospho-D-glycerate => ADP + 3-Phospho-D-glyceroyl phosphate; pH 7.5, 4 °C; concentration(3-Phospho-D-glycerate) 0.00025 M, kcat/Km(ATP) 6e+04 ± 1e+04 M^-1 s^-1, kcat 1.05 ± 0.06 s^-1, Km(ATP) 1.9e-05 ± 4e-06 M
  - 3-Phospho-D-glycerate + ATP => 3-Phospho-D-glyceroyl phosphate + ADP; pH 7.5, 4 °C; kcat 0.71 ± 0.03 s^-1, kcat/Km(3-Phospho-D-glycerate) 1.4e+05 ± 3e+04 M^-1 s^-1, concentration(ATP) 0.00025 M, Km(3-Phospho-D-glycerate) 5e-06 ± 1e-06 M
  - ATP + 3-Phospho-D-glycerate => ADP + 3-Phospho-D-glyceroyl phosphate; pH 7.5, 4 °C; kcat 5.3 ± 0.5 s^-1, concentration(3-Phospho-D-glycerate) 0.005 M, kcat/Km(ATP) 1.2e+05 ± 3e+04 M^-1 s^-1, Km(ATP) 4.4e-05 ± 9e-06 M
  - ADP + 3-Phospho-D-glyceroyl phosphate => 3-Phospho-D-glycerate + ATP; pH 7.5; Km(ADP) 0.0002 M, Vmax 0.03667 mol s^-1 g^-1
  - ATP + 3-Phospho-D-glycerate => ADP + 3-Phospho-D-glyceroyl phosphate; pH 7.5; Km(ATP) 0.00128 ± 0.00069 M, Vmax 0.01267 mol s^-1 g^-1, Km(3-Phospho-D-glycerate) 0.00048 M
  - 3-Phospho-D-glycerate + ATP => ADP + 3-Phospho-D-glyceroyl phosphate; rate law Michaelis-Menten; pH 7.5, 25 °C; Vmax 0.007667 mol s^-1 g^-1, concentration(Mg2+) 0.001 M, concentration(ATP) 0.005 M, Km(3-Phospho-D-glycerate) 0.00078 M
  - ATP + 3-Phospho-D-glycerate => 3-Phospho-D-glyceroyl phosphate + ADP; rate law Michaelis-Menten; pH 7.2, 25 °C; Km(ATP) 0.00032 M, concentration(3-Phospho-D-glycerate) 0.005 M, concentration(Mg2+) 0.001 M, concentration(ATP) 3e-05 to 0.005 M, Vmax 0.01417 katal g^-1
  - ATP + 3-Phospho-D-glycerate => ADP + 3-Phospho-D-glyceroyl phosphate; rate law Michaelis-Menten; pH 7.2, 25 °C; concentration(Mg2+) 0.001 M, Vmax 0.01417 katal g^-1, concentration(3-Phospho-D-glycerate) 3e-05 to 0.005 M, Km(3-Phospho-D-glycerate) 0.00043 M, concentration(ATP) 0.005 M
  - 3-Phospho-D-glycerate + ATP => ADP + 3-Phospho-D-glyceroyl phosphate; rate law Michaelis-Menten; pH 7.2, 25 °C; Vmax 0.05417 katal g^-1, Km(3-Phospho-D-glycerate) 0.00055 M, concentration(Mg2+) 0.001 M, concentration(3-Phospho-D-glycerate) 3e-05 to 0.005 M, concentration(ATP) 0.005 M
  - 3-Phospho-D-glycerate + ATP => 3-Phospho-D-glyceroyl phosphate + ADP; rate law Michaelis-Menten; pH 7.2, 25 °C; concentration(3-Phospho-D-glycerate) 0.005 M, concentration(ATP) 3e-05 to 0.005 M, Km(ATP) 0.00041 M, Vmax 0.05417 katal g^-1, concentration(Mg2+) 0.001 M
  - ATP + 3-Phospho-D-glycerate => ADP + 3-Phospho-D-glyceroyl phosphate; rate law Sequential Bi Bi with inhibition; recombinant; pH 7.8, 25 °C; Ki(ATP4-) 0.016 M, Km(3-Phospho-D-glycerate) 0.00062 M, concentration(3-Phospho-D-glycerate) 0.002 M, Ki(ATP4-) 0.00092 M, concentration(ATP) 0 to 0.01 M, concentration(ATP4-) 0 to 0.016 M, kcat 0.008333 s^-1, Km(ATP) 0.0005 M
  - 3-Phospho-D-glycerate + ATP => 3-Phospho-D-glyceroyl phosphate + ADP; rate law Sequential Bi Bi with inhibition; recombinant; pH 7.8, 25 °C; concentration(ATP4-) 0 to 0.016 M, Ki(ATP4-) 0.017 M, Ki(ATP4-) 0.0011 M, concentration(ATP) 0.001 M, kcat 0.008333 s^-1, concentration(3-Phospho-D-glycerate) 0.0001 to 0.01 M, Km(3-Phospho-D-glycerate) 0.00062 M, Km(ATP) 0.0005 M
  - 3-Phospho-D-glyceroyl phosphate + ADP => 3-Phospho-D-glycerate + ATP; rate law Michaelis-Menten; recombinant; pH 7, 37 °C; concentration(ADP) 0 to 0.011 M, Km(ADP) 0.0005 ± 0.00017 M, Vmax 0.0008833 ± 0.00025 mol s^-1 g^-1
  - 3-Phospho-D-glycerate + ATP => ADP + 3-Phospho-D-glyceroyl phosphate; rate law Michaelis-Menten; recombinant; pH 7, 37 °C; concentration(3-Phospho-D-glycerate) 0.009 M, Vmax 0.0001667 ± 1.667e-05 mol s^-1 g^-1, Km(ATP) 0.00042 ± 0.0002 M, concentration(ATP) 0 to 0.01 M
  - ATP + 3-Phospho-D-glycerate => ADP + 3-Phospho-D-glyceroyl phosphate; rate law Rapid equilibrium with competitive inhibition; pH 7.5, 25 °C; Km(ATP) 0.00031 to 0.00037 M, concentration(Sodium sulfate) 0.04 M, Ki(Sodium sulfate) 0.0015 M, Kd(3-Phospho-D-glycerate) 2.1e-05 to 2.3e-05 ± 5e-06 M, Kd(ATP) 3.3e-05 to 3.7e-05 ± 5e-06 M, concentration(3-Phospho-D-glycerate) 5e-05 to 0.003 M, concentration(ATP) 9e-06 to 0.0087 M, Km(3-Phospho-D-glycerate) 0.0002 to 0.00021 M
  - 3-Phospho-D-glycerate + ATP => ADP + 3-Phospho-D-glyceroyl phosphate; rate law Competitive inhibition for both substrates; pH 7.5, 25 °C; concentration(Sodium sulfate) 0 to 0.16 M, concentration(ATP) 9e-06 to 0.0087 M, concentration(unknown compound) 3e-10 to 3e-09 M, Km(3-Phospho-D-glycerate) 0.00019 to 0.0055 M, Km(ATP) 0.00016 to 0.0013 M, concentration(3-Phospho-D-glycerate) 1.2e-05 to 0.0079 M
Saccharomyces cerevisiae: phosphoglycerate kinase (EC 2.7.2.3). Source: Can yeast glycolysis be understood in terms of in vitro kinetics of the constituent enzymes? Testing biochemistry (PMID 10951190).
  - 3-Phospho-D-glyceroyl phosphate + ADP => ATP + 3-Phospho-D-glycerate; Km(ATP) 0.0003 M, Km(3-Phospho-D-glyceroyl phosphate) 3e-06 M, Keq 3200, concentration(3-Phospho-D-glycerate) 0.0009 M, Km(3-Phospho-D-glycerate) 0.00053 M, Km(ADP) 0.0002 M, Vmax 0.02177 M s^-1
Saccharomyces cerevisiae: phosphoglycerate kinase (EC 2.7.2.3). Source: Schemes of flux control in a model of Saccharomyces cerevisiae glycolysis (PMID 12180966).
  - 3-Phospho-D-glyceroyl phosphate + ADP => ATP + 3-Phospho-D-glycerate; concentration(3-Phospho-D-glycerate) 0.0008857 M, Km(ADP) 0.0002 M, Vmax 1288, Keq 3200, concentration(3-Phospho-D-glyceroyl phosphate) 7.369e-07 M, concentration(ATP) 0.002525 M, Km(3-Phospho-D-glycerate) 0.00053 M, concentration(ADP) 0.001282 M, Km(ATP) 0.0003 M, Km(3-Phospho-D-glyceroyl phosphate) 3e-06 M
Saccharomyces cerevisiae: phosphoglycerate kinase (EC 2.7.2.3), PGK1 (P00560).
  - ADP + 3-Phospho-D-glyceroyl phosphate => ATP + 3-Phospho-D-glycerate; Km(3-Phospho-D-glyceroyl phosphate) 3e-06 M, kcat 58.6 s^-1, Km(ADP) 0.0002 M, concentration(ADP) 0.00129 M, concentration(unknown compound) 0.0002577 M, Km(ATP) 0.00199 M, concentration(ATP) 0.00429 M, Km(3-Phospho-D-glycerate) 0.00458 M, concentration(3-Phospho-D-glycerate) 0.0004698 M, Keq 3200, concentration(3-Phospho-D-glyceroyl phosphate) 7.369e-07 M, Hill coefficient(ADP) 2
Saccharomyces cerevisiae: phosphoglycerate kinase (EC 2.7.2.3), PGK1 (P00560). Source: Site-directed mutagenesis of proline 204 in the 'hinge' region of yeast phosphoglycerate kinase (PMID 10092885).
  - ATP + 3-Phospho-D-glycerate => ADP + 3-Phospho-D-glyceroyl phosphate; rate law Michaelis-Menten; pH 7.5, 25 °C; concentration(ATP) 0.02 M, Vmax 0.0078 katal g^-1, concentration(3-Phospho-D-glycerate) 0 to 0.03 M, Km(3-Phospho-D-glycerate) 0.00077 M, kcat/Km(3-Phospho-D-glycerate) 4.6e+05 M^-1 s^-1, kcat 354 s^-1
  - ATP + 3-Phospho-D-glycerate => 3-Phospho-D-glyceroyl phosphate + ADP; kcat/Km(3-Phospho-D-glycerate) 1360 M^-1 s^-1, concentration(ATP) 0.02 M, concentration(3-Phospho-D-glycerate) 0 to 0.03 M, Vmax 7.5e-05 katal g^-1, Km(3-Phospho-D-glycerate) 0.0025 M, kcat 3.4 s^-1
  - ATP + 3-Phospho-D-glycerate => 3-Phospho-D-glyceroyl phosphate + ADP; rate law Michaelis-Menten; pH 7.5, 25 °C; kcat/Km(ATP) 4.6e+05 M^-1 s^-1, concentration(3-Phospho-D-glycerate) 0.03 M, concentration(ATP) 0 to 0.02 M, Vmax 0.0078 katal g^-1, kcat 354 s^-1, Km(ATP) 0.00033 M
  - ATP + 3-Phospho-D-glycerate => 3-Phospho-D-glyceroyl phosphate + ADP; concentration(3-Phospho-D-glycerate) 0.03 M, kcat 3.4 s^-1, Km(ATP) 0.00125 M, kcat/Km(ATP) 1360 M^-1 s^-1, concentration(ATP) 0 to 0.02 M, Vmax 7.5e-05 katal g^-1
  - 3-Phospho-D-glycerate + ATP => ADP + 3-Phospho-D-glyceroyl phosphate; concentration(3-Phospho-D-glycerate) 0.03 M, Vmax 2.333e-05 katal g^-1, concentration(ATP) 0.02 M